Automatic matches of the figure's words to Homo sapiens gene names (unchecked): SNX33, SNX9, RORA, SNX8, MIR5094

Caption: Ingenuity Pathway Analysis of SNX8, PCP2, KNG1, and RORA. Data were analyzed through the use of IPA (QIAGEN Inc., https://www.qiagenbioinformatics.com/products/ingenuitypathway-analysis).
Paper: Genome-wide association study identifies genes associated with neuropathy in patients with head and neck cancer. Cielito C. Reyes-Gibby, et al. Sci Rep. 2018;8:8789. PMC5993794, F3
Pathway figure: Ingenuity Pathway Analysis of SNX8, PCP2, KNG1, and RORA
